MNXR167368: reaction in the MetaNetX namespace

Reaction: a 1-acyl-sn-glycero-3-phosphoethanolamine + (9Z)-octadecenoyl-CoA = 1-acyl-2-(9Z)-octadecenoyl-sn-glycero-3-phosphoethanolamine + CoA
Not balanced or not checked.
Compounds:
- a 1-acyl-sn-glycero-3-phosphoethanolamine (MNXM1107784; chebi:64381), C6H13NO7P*, charge 0, SMILES [*]C(=O)OC[C@@H](O)COP(=O)([O-])OCC[NH3+]
- (9Z)-octadecenoyl-CoA (MNXM1364155; chebi:57387), C39H64N7O17P3S, charge -4, SMILES CCCCCCCC/C=C\CCCCCCCC(=O)SCCNC(=O)CCNC(=O)[C@H](O)C(C)(C)COP(=O)([O-])OP(=O)([O-])OC[C@H]1O[C@@H](N2C=NC3=C2N=CN=C3N)[C@H](O)[C@@H]1OP(=O)([O-])[O-]
- 1-acyl-2-(9Z)-octadecenoyl-sn-glycero-3-phosphoethanolamine (MNXM146782; chebi:75238), C24H45NO8P*, charge 0, SMILES [*]C(=O)OC[C@H](COP(=O)([O-])OCC[NH3+])OC(=O)CCCCCCCCCC/C=C\CCCCC
- CoA (MNXM727276; chebi:57287), C21H32N7O16P3S, charge -4, SMILES CC(C)(COP(=O)([O-])OP(=O)([O-])OC[C@H]1O[C@@H](N2C=NC3=C2N=CN=C3N)[C@H](O)[C@@H]1OP(=O)([O-])[O-])[C@@H](O)C(=O)NCCC(=O)NCCS

The same reaction in each source database:
- Rhea 37731: a 1-acyl-sn-glycero-3-phosphoethanolamine + (9Z)-octadecenoyl-CoA = 1-acyl-2-(9Z)-octadecenoyl-sn-glycero-3-phosphoethanolamine + CoA
